Organism: Trichlorobacter lovleyi (strain ATCC BAA-1151 / DSM 17278 / SZ) (Geobacter lovleyi)

Sub-pathway: CTP from UDP
Step 2 of 2: CTP synthase, gene pyrG (Glov_1727), UniProt B3EAK5, EC 6.3.4.2
  UTP + L-glutamine + ATP + H2O = CTP + L-glutamate + ADP + phosphate + 2 H(+) [RHEA:26426]
  L-glutamine + H2O = L-glutamate + NH4(+) [RHEA:15889]
  UTP + NH4(+) + ATP = CTP + ADP + phosphate + 2 H(+) [RHEA:16597]
  Regulation: Allosterically activated by GTP, when glutamine is the substrate; GTP has no effect on the reaction when ammonia is the substrate. The allosteric effector GTP functions by stabilizing the protein conformation that binds the tetrahedral intermediate(s) formed during glutamine hydrolysis. Inhibited by the product CTP, via allosteric rather than competitive inhibition.
  Evidence for the pathway: by sequence model

Pathway: CTP biosynthesis via de novo pathway (pyrimidine metabolism) in Trichlorobacter lovleyi (strain ATCC BAA-1151 / DSM 17278 / SZ) (Geobacter lovleyi).
